p53 pathway

Organism: multiple species (generic pathway)
Source: PANTHER Pathway P00059

Outcomes:
- Apoptosis: activated by: NOXA (RNA)
- Apoptosis: activated by: PIDD (RNA)
- Apoptosis: activated by: PERP (RNA)
- Apoptosis: activated by: P53AIP1 (RNA)
- Apoptosis: activated by: PAG608 (RNA)
- Apoptosis: activated by: KILLER/DRS (RNA)
- Apoptosis: activated by: BAX (RNA)
- Apoptosis: activated by: FAS (RNA)
- Apoptosis: activated by: Scotin (RNA)
- Apoptosis: activated by: IGF-BP3 (RNA)
- Apoptosis: activated by: PUMA (RNA)
- Apoptosis: activated by: PIGs (RNA)
- Apoptosis: activated by: Apaf (RNA)
- Apoptosis: activated by: Siah (RNA)
- Apoptosis: regulated by: Reactive oxygen species
- DNA Repair: regulated by: p48 (RNA)
- DNA Repair: regulated by: R2 (RNA)
- Feedback loops: activated by: Wip 1 (RNA)
- Feedback loops: activated by: Cyclin G (RNA)
- G1-S: activated by: Complex (Cdk2/Cyclin E) {active}
- G2-M: activated by: Complex (Cdc25C/Cyclin B/ Cdc2) {active}
- Inhibition of Angiogenesis and Metastasis: activated by: TSP1 (RNA)
- Inhibition of Angiogenesis and Metastasis: activated by: BAI1 (RNA)
- Inhibition of Angiogenesis and Metastasis: activated by: KAI (RNA)
- Inhibition of Angiogenesis and Metastasis: activated by: PAI (RNA)
- Inhibition of Angiogenesis and Metastasis: activated by: BAL1 (RNA)
- Inhibition of Angiogenesis and Metastasis: activated by: Maspin (RNA)
- Inhibition of Angiogenesis and Metastasis: activated by: GD-AIF (RNA)
- Senescence: regulated by: p53 {active}
- Survival: regulated by: (degraded)

PMID: 11099028
PMID: 12719720
PMID: 14744434
PMID: 15720184
PMID: 15838523

Steps (the source gives no order; links and order are inferred where one step's product is used by another):

Reaction 1: State transition
Reaction: Sin3 -> Sin3 {active}
Regulated by: Spindle damage rNTP depletion Nitric oxide and inflammation Hypoxia
Where:
  Sin3: family of Homo sapiens SIN3A; Bos taurus SIN3A; Gallus gallus SIN3A; Macaca mulatta SIN3A; Monodelphis domestica SIN3A; Mus musculus Sin3a; Ornithorhynchus anatinus SIN3A; Pan troglodytes SIN3A; Rattus norvegicus Sin3a; Xenopus tropicalis sin3a
Leads to: step 3

Reaction 2: State transition
Reaction: HDAC1 -> HDAC1 {active}
Regulated by: Spindle damage rNTP depletion Nitric oxide and inflammation Hypoxia
Where:
  HDAC1: family of Homo sapiens HDAC1; Bos taurus HDAC1; Danio rerio hdac1; Gallus gallus HDAC1; Monodelphis domestica F6Z5R3; Mus musculus Hdac1; Mycosarcoma maydis UMAG_02065; Ornithorhynchus anatinus HDAC2; Rattus norvegicus Hdac1l; Xenopus tropicalis hdac1
Leads to: step 5, step 3

Reaction 3: Heterodimer association
Reaction: Sin3 {active} + HDAC1 {active} -> Complex (Sin3/HDAC1) {active}
Where:
  Complex (Sin3/HDAC1) {active} = complex of HDAC1, Sin3
Leads to: step 9

Reaction 4: State transition
Reaction: MTA2 -> MTA2 {active}
Regulated by: Spindle damage rNTP depletion Nitric oxide and inflammation Hypoxia
Where:
  MTA2: family of Homo sapiens MTA2; Bos taurus MTA2; Canis lupus familiaris MTA2; Drosophila melanogaster MTA1-like; Macaca mulatta MTA2; Mus musculus Mta2; Pan troglodytes MTA2; Rattus norvegicus Mta2
Leads to: step 5

Reaction 5: Heterodimer association
Reaction: HDAC1 {active} + MTA2 {active} -> Complex (HDAC1/MTA) {active}
Where:
  Complex (HDAC1/MTA) {active} = complex of HDAC1, MTA2
Leads to: step 9

Reaction 6: State transition
Reaction: CBP -> CBP {active}
Regulated by: Spindle damage rNTP depletion Nitric oxide and inflammation Hypoxia
Where:
  CBP: family of Homo sapiens CREBBP, KAT6B, EP300; Arabidopsis thaliana HAC1, HAC2, HAC12, HAC5, HAC4; Bos taurus EP300, CREBBP, KAT6B; Caenorhabditis elegans cbp-1; Canis lupus familiaris CREBBP; Macaca mulatta KAT6B, EP300, CREBBP; Monodelphis domestica CREBBP; Mus musculus Ep300, Crebbp; Pan troglodytes CREBBP, EP300, KAT6B; Rattus norvegicus Crebbp
Leads to: step 9

Reaction 7: State transition
Reaction: PCAF -> PCAF {active}
Regulated by: Spindle damage rNTP depletion Nitric oxide and inflammation Hypoxia
Where:
  PCAF: family of Homo sapiens KAT2B; Gallus gallus KAT2B; Mus musculus Kat2b; Pan troglodytes KAT2B
Leads to: step 9

Reaction 8: State transition
Reaction: TRAF -> TRAF {active}
Regulated by: Spindle damage rNTP depletion Nitric oxide and inflammation Hypoxia
Where:
  TRAF: family of Homo sapiens TRAF2; Canis lupus familiaris TRAF2; Drosophila melanogaster Traf6; Mus musculus Traf2; Pan troglodytes TRAF2; Rattus norvegicus Traf2
Leads to: step 9

Reaction 9: Transcription
Product: p53 (RNA)
Template: p53 (DNA)
Activated by: PCAF {active} | CBP {active} | TRAF {active}
Negative regulators: Complex (HDAC1/MTA) {active} | Complex (Sin3/HDAC1) {active}
Where:
  p53 (DNA): genes of PANTHER subfamilies PTHR11447:SF21, PTHR11447:SF6, PTHR11447:SF8
Leads to: step 10

Reaction 10: Translation
Product: p53
Template: p53 (RNA)
Where:
  p53: family of Homo sapiens TP73, TP53, TP63; Bos taurus TP53, TP63; Canis lupus familiaris TP63, TP53; Danio rerio tp73, tp53; Gallus gallus TP63; Macaca mulatta TP73, TP53, TP63; Mus musculus Trp73, Trp63, Trp53; Ornithorhynchus anatinus TP63; Pan troglodytes TP63, TP53; Rattus norvegicus Tp73, Tp63, Tp53
Leads to: step 17, step 19

Reaction 11: State transition
Reaction: ATM/ATR -> ATM/ATR {active}
Regulated by: DNA Damage Stress Telomere shortening UV
Where:
  ATM/ATR: family of Homo sapiens ATR, ATM; Aspergillus nidulans FGSC A4 ANIA_06975; Bos taurus ATM, ATR; Canis lupus familiaris ATR; Drosophila melanogaster mei-41; Macaca mulatta ATR, ATM; Mus musculus Atm, Atr; Pan troglodytes ATR; Rattus norvegicus Atm; Saccharomyces cerevisiae S288C MEC1, TEL1; Schizosaccharomyces pombe 972h- rad3, tel1
Leads to: step 17, step 12, step 41, step 38

Reaction 12: State transition
Reaction: Chk2 -> Chk2 {active}
Catalysed by: ATM/ATR {active}
Where:
  Chk2: family of Homo sapiens CHEK2; Danio rerio chek2; Macaca mulatta CHEK2; Mus musculus Chek2; Pan troglodytes CHEK2; Rattus norvegicus Chek2
Leads to: step 17

Reaction 13: State transition
Reaction: P300 -> P300 {active}
Regulated by: Spindle damage rNTP depletion Nitric oxide and inflammation Hypoxia
Where:
  P300: family of Homo sapiens EP300; Bos taurus EP300; Macaca mulatta EP300; Mus musculus Ep300; Pan troglodytes EP300
Leads to: step 19

Reaction 14: State transition
Reaction: Chk2 -> Chk2 {active}
Leads to: step 17

Reaction 15: State transition
Reaction: SIRT-1 -> SIRT-1 {active}
Regulated by: Spindle damage rNTP depletion Nitric oxide and inflammation Hypoxia
Where:
  SIRT-1: family of Homo sapiens SIRT1; Macaca mulatta SIRT1; Mus musculus Sirt1; Pan troglodytes SIRT1
Leads to: step 16

Reaction 16: State transition
Reaction: p53 {active} -> p53
Catalysed by: SIRT-1 {active}
Leads to: step 17, step 19

Reaction 17: State transition
Reaction: p53 -> p53 {active}
Catalysed by: Chk2 {active} | ATM/ATR {active}
Leads to: step 89, step 60, step 61, step 62, step 63, step 64, step 65, step 66, step 67, step 68, step 32, step 69, step 70, step 71, step 23, step 72, step 57, step 73, step 18, step 49, step 74, step 75, step 29, step 51, step 44, step 76, step 77, step 78, step 46, step 35, step 79, step 54, step 80, step 81, step 82, step 20, step 83, step 84, step 85, Senescence

Reaction 18: State transition
Reaction: p53 {active} -> p53
Catalysed by: PP2A {active}
Where:
  PP2A: family of Homo sapiens PPP2CA, PPP2CB; Anopheles gambiae 1279592; Bos taurus PPP2CA, PPP2CB; Branchiostoma floridae LOC118411223; Canis lupus familiaris PPP2CB; Danio rerio ppp2cab, ppp2caa, ppp2cb; Drosophila melanogaster mts; Gallus gallus PPP2CA; Ixodes scapularis mts; Macaca mulatta PPP2CA, PPP2CB; Monodelphis domestica PPP2CB, PPP2CA; Mus musculus Ppp2cb, Ppp2ca; Nematostella vectensis NEMVEDRAFT_v1g195622; Pan troglodytes H2QRH7; Rattus norvegicus Ppp2ca, Ppp2cb; Strongylocentrotus purpuratus LOC580852; Trichoplax adhaerens TRIADDRAFT_63380
Leads to: step 17, step 19

Reaction 19: State transition
Reaction: p53 -> p53 {active}
Catalysed by: P300 {active}
Leads to: step 16

Reaction 20: Transcription
Product: p110alpha (RNA)
Template: p110alpha (DNA)
Negative regulators: p53 {active}
Where:
  p110alpha (DNA): genes of PANTHER subfamilies PTHR10048:SF107
Leads to: step 21

Reaction 21: Translation
Product: P110alpha {active}
Template: p110alpha (RNA)
Where:
  P110alpha: family of Homo sapiens PIK3CA; Bos taurus PIK3CA; Canis lupus familiaris PIK3CA; Gallus gallus PIK3CA; Macaca mulatta PIK3CA; Monodelphis domestica PIK3CA; Mus musculus Pik3ca; Ornithorhynchus anatinus PIK3CA; Pan troglodytes PIK3CA; Rattus norvegicus Pik3ca; Xenopus tropicalis pik3ca
Leads to: step 22

Reaction 22: Heterodimer association
Reaction: P110alpha {active} + PI3-K -> Complex (P110alpha/PI3-K)
Where:
  Complex (P110alpha/PI3-K) = complex of PI3-K {active}, P110alpha {active}
Leads to: step 26

Reaction 23: Transcription
Product: PTEN (RNA)
Template: PTEN (DNA)
Activated by: p53 {active}
Where:
  PTEN (DNA): genes of PANTHER subfamilies PTHR12305:SF100, PTHR12305:SF102
Leads to: step 24

Reaction 24: Translation
Product: PTEN
Template: PTEN (RNA)
Where:
  PTEN: family of Homo sapiens PTEN, TPTE; Arabidopsis thaliana PTEN2A, PTEN1; Caenorhabditis elegans daf-18; Canis lupus familiaris PTEN; Dictyostelium discoideum pteN; Drosophila melanogaster Pten; Gallus gallus PTEN; Macaca mulatta PTEN; Mus musculus Tpte, Pten; Pan troglodytes PTEN; Rattus norvegicus Pten; Xenopus tropicalis pten
Leads to: step 25

Reaction 25: State transition
Reaction: PiP3 -> PiP2
Catalysed by: PTEN
Leads to: step 26

Reaction 26: State transition
Reaction: PiP2 -> PiP3
Catalysed by: Complex (P110alpha/PI3-K)
Leads to: step 25, step 27

Reaction 27: State transition
Reaction: PDK1/2 -> PDK1/2 {active}
Catalysed by: PiP3
Where:
  PDK1/2: family of Homo sapiens PDPK1; Arabidopsis thaliana PDPK1; Drosophila melanogaster Pdk1; Gallus gallus PDPK1; Mus musculus Pdpk1; Oryza sativa Japonica Group A0A8J8XIM6; Pan troglodytes PDPK1; Rattus norvegicus Pdpk1; Saccharomyces cerevisiae S288C PKH2, PKH1, PKH3; Schizosaccharomyces pombe 972h- ppk21, ksg1
Leads to: step 28

Reaction 28: State transition
Reaction: Akt -> Akt {active}
Catalysed by: PDK1/2 {active}
Where:
  Akt: family of Homo sapiens AKT3, AKT1, AKT2; Anopheles gambiae 1269396; Bos taurus AKT1, AKT2, AKT3; Caenorhabditis elegans akt-1; Canis lupus familiaris AKT3; Danio rerio akt3b, akt2; Drosophila melanogaster Akt; Gallus gallus AKT1; Macaca mulatta AKT1, AKT3; Monodelphis domestica AKT3, AKT1; Mus musculus Akt3, Akt1, Akt2; Pan troglodytes AKT3, AKT2; Rattus norvegicus Akt2, Akt1
Leads to: step 34

Reaction 29: Transcription
Product: ARF (RNA)
Template: ARF (DNA)
Activated by: Oncogenes | E2F-1 {active}
Negative regulators: p53 {active}
Where:
  ARF (DNA): genes of PANTHER subfamilies PTHR24201:SF4
  E2F-1: family of Drosophila melanogaster E2f1; Xenopus tropicalis e2f3
Leads to: step 30

Reaction 30: Translation
Product: ARF {active}
Template: ARF (RNA)
Where:
  ARF: family of Homo sapiens CDKN2D, CDKN2A; Macaca mulatta CDKN2D; Mus musculus Cdkn2d; Pan troglodytes CDKN2D
Leads to: step 33, step 31

Reaction 31: Heterodimer association
Reaction: ARF {active} + E2F-1 {active} -> Complex (ARF/E2F-1)
Where:
  Complex (ARF/E2F-1) = complex of ARF, E2F-1

Reaction 32: Transcription
Product: Mdm2 (RNA)
Template: Mdm2 (DNA)
Activated by: p53 {active}
Leads to: step 33

Reaction 33: Translation
Product: Mdm2
Template: Mdm2 (RNA)
Negative regulators: ARF {active}
Where:
  Mdm2: family of Homo sapiens MDM4, MDM2; Bos taurus MDM4, MDM2; Danio rerio mdm2; Macaca mulatta MDM2, MDM4; Mus musculus Mdm2, Mdm4; Pan troglodytes MDM4, MDM2; Rattus norvegicus Mdm4, Mdm2
Leads to: step 34, step 41

Reaction 34: State transition
Reaction: Mdm2 -> Mdm2 {active}
Catalysed by: Akt {active}
Leads to: step 35, step 38

Reaction 35: Heterodimer association
Reaction: p53 {active} + Mdm2 {active} -> Complex (Mdm2/p53)
Where:
  Complex (Mdm2/p53) = complex of Mdm2 {active}, p53
Leads to: step 36

Reaction 36: Dissociation
Reaction: Ub + Complex (Mdm2/p53) -> p53 + Mdm2
Leads to: step 37

Reaction 37: State transition
Reaction: p53 -> (degraded)
Leads to: Survival

Reaction 38: State transition
Reaction: Mdm2 {active} -> Mdm2 {active}
Catalysed by: ATM/ATR {active}
Leads to: step 39

Reaction 39: State transition
Reaction: Mdm2 {active} -> Mdm2 {active}
Catalysed by: Mdm2 {active}
Leads to: step 40

Reaction 40: State transition
Reaction: Mdm2 {active} -> (degraded)

Reaction 41: State transition
Reaction: Mdm2 -> Mdm2
Catalysed by: ATM/ATR {active}
Leads to: step 42

Reaction 42: State transition
Reaction: Mdm2 -> Mdm2
Catalysed by: Mdm2
Leads to: step 43

Reaction 43: State transition
Reaction: Mdm2 -> (degraded)

Reaction 44: Transcription
Product: GADD45 (RNA)
Template: GADD45 (DNA)
Activated by: p53 {active}
Where:
  GADD45 (DNA): genes of PANTHER subfamilies PTHR10411:SF3, PTHR10411:SF4, PTHR10411:SF5
Leads to: step 45

Reaction 45: Translation
Product: GADD45
Template: GADD45 (RNA)
Where:
  GADD45: family of Homo sapiens GADD45A, GADD45B, GADD45G; Bos taurus GADD45A, GADD45B; Canis lupus familiaris GADD45G; Danio rerio gadd45aa; Macaca mulatta GADD45B, GADD45G; Monodelphis domestica GADD45A; Mus musculus Gadd45a, Gadd45b, Gadd45g; Pan troglodytes GADD45G, GADD45A, GADD45B; Rattus norvegicus Gadd45a, Gadd45b, Gadd45g; Xenopus tropicalis gadd45g
Leads to: step 48

Reaction 46: Transcription
Product: B99 (RNA)
Template: B99 (DNA)
Activated by: p53 {active}
Where:
  B99 (DNA): genes of PANTHER subfamilies PTHR21584:SF10
Leads to: step 47

Reaction 47: Translation
Product: B99
Template: B99 (RNA)
Where:
  B99: family of Homo sapiens GTSE1; Macaca mulatta GTSE1; Mus musculus Gtse1; Pan troglodytes GTSE1
Leads to: step 48

Reaction 48: Heterodimer association
Reaction: GADD45 + B99 -> Complex (GADD45/B99)
Where:
  Complex (GADD45/B99) = complex of B99, GADD45
Leads to: step 53

Reaction 49: Transcription
Product: 14-3-3 (RNA)
Template: 14-3-3 (DNA)
Activated by: p53 {active}
Where:
  14-3-3 (DNA): genes of PANTHER subfamilies PTHR18860:SF14
Leads to: step 50

Reaction 50: Translation
Product: 14-3-3
Template: 14-3-3 (RNA)
Where:
  14-3-3: family of Homo sapiens SFN; Bos taurus SFN; Macaca mulatta SFN; Mus musculus Sfn; Ornithorhynchus anatinus SFN; Pan troglodytes SFN; Rattus norvegicus Sfnl1
Leads to: step 53

Reaction 51: Transcription
Product: Reprimo (RNA)
Template: Reprimo (DNA)
Activated by: p53 {active}
Leads to: step 52

Reaction 52: Translation
Product: Reprimo
Template: Reprimo (RNA)
Leads to: step 53

Reaction 53: Heterodimer association
Reaction: Cyclin B + Cdc25C + Cdc2 -> Complex (Cdc25C/Cyclin B/ Cdc2) {active}
Negative regulators: 14-3-3 | Complex (GADD45/B99) | Reprimo
Where:
  Cyclin B: family of Homo sapiens CCNB1; Bos taurus CCNB1; Danio rerio ccnb1; Dictyostelium discoideum cycB; Drosophila melanogaster CycB; Macaca mulatta CCNB1; Mus musculus Ccnb1; Pan troglodytes CCNB1; Rattus norvegicus Ccnb1
  Cdc25C: family of Homo sapiens CDC25C; Macaca mulatta CDC25C; Mus musculus Cdc25a, Cdc25c; Rattus norvegicus Cdc25a
  Cdc2: family of Homo sapiens CDK2, CDK1; Bos taurus CDK1; Canis lupus familiaris CDK1, CDK2; Danio rerio cdk1, cdk2; Drosophila melanogaster Cdk2; Gallus gallus CDK1; Macaca mulatta CDK1; Monodelphis domestica CDK1; Mus musculus Cdk2, Cdk1; Ornithorhynchus anatinus CDK1; Oryza sativa Japonica Group CDKA-2; Pan troglodytes CDK1; Plasmodium falciparum 3D7 CRK2; Rattus norvegicus Cdk2, Cdk1; Schizosaccharomyces pombe 972h- cdc2; Strongylocentrotus purpuratus LOC575965; Trypanosoma brucei brucei TREU927 Tb07.30D13.430, Tb10.70.2210
  Complex (Cdc25C/Cyclin B/ Cdc2) {active} = complex of Cdc25C, Cyclin B, Cdc2
Leads to: G2-M

Reaction 54: Transcription
Product: PML (RNA)
Template: PML (DNA)
Activated by: p53 {active}
Where:
  PML (DNA): genes of PANTHER subfamilies PTHR25462:SF302
Leads to: step 55

Reaction 55: Translation
Product: PML
Template: PML (RNA)
Where:
  PML: family of Homo sapiens PML; Macaca mulatta PML; Mus musculus Pml; Pan troglodytes PML
Leads to: step 56

Reaction 56: State transition
Reaction: PML -> PML {active}
Regulated by: Spindle damage rNTP depletion Nitric oxide and inflammation Hypoxia
Leads to: step 89

Reaction 57: Transcription
Product: p21 (RNA)
Template: p21 (DNA)
Activated by: p53 {active}
Where:
  p21 (DNA): genes of PANTHER subfamilies PTHR46778:SF1
Leads to: step 58

Reaction 58: Translation
Product: P21
Template: p21 (RNA)
Where:
  P21: family of Homo sapiens CDKN1A; Macaca mulatta CDKN1A; Mus musculus Cdkn1a; Pan troglodytes CDKN1A; Rattus norvegicus Cdkn1a
Leads to: step 59

Reaction 59: Heterodimer association
Reaction: Complex (Cdk2/Cyclin E) {active} + P21 -> Complex (P21/Cdk2/ Cyclin E)
Where:
  Complex (Cdk2/Cyclin E) {active} = complex of Cyclin E, Cdk2
  Cyclin E: family of Homo sapiens CCNE1; Danio rerio ccne1; Gallus gallus CCNE1; Macaca mulatta CCNE1; Mus musculus Ccne1; Pan troglodytes CCNE1; Rattus norvegicus Ccne1; Strongylocentrotus purpuratus LOC579860
  Cdk2: family of Homo sapiens CDK2; Bos taurus CDK2; Canis lupus familiaris CDK2; Danio rerio cdk2; Strongylocentrotus purpuratus LOC585950
  Complex (P21/Cdk2/ Cyclin E) = complex of Cyclin E, Cdk2, P21

Reaction 60: Transcription
Product: P53AIP1 (RNA)
Template: P53AIP1 (DNA)
Activated by: p53 {active}
Leads to: Apoptosis

Reaction 61: Transcription
Product: PERP (RNA)
Template: PERP (DNA)
Activated by: p53 {active}
Where:
  PERP (DNA): genes of PANTHER subfamilies PTHR14399:SF4
Leads to: Apoptosis

Reaction 62: Transcription
Product: BAX (RNA)
Template: BAX (DNA)
Activated by: p53 {active}
Where:
  BAX (DNA): genes of PANTHER subfamilies PTHR11256:SF42
Leads to: Apoptosis

Reaction 63: Transcription
Product: IGF-BP3 (RNA)
Template: IGF-BP3 (DNA)
Activated by: p53 {active}
Where:
  IGF-BP3 (DNA): any of Insulin-like growth factor-binding protein 3
Leads to: Apoptosis

Reaction 64: Transcription
Product: PIGs (RNA)
Template: PIGs (DNA)
Activated by: p53 {active}
Leads to: Apoptosis

Reaction 65: Transcription
Product: R2 (RNA)
Template: R2 (DNA)
Activated by: p53 {active}
Where:
  R2 (DNA): any of Ribonucleoside-diphosphate reductase subunit M2
Leads to: DNA Repair

Reaction 66: Transcription
Product: BAL1 (RNA)
Template: BAL1 (DNA)
Activated by: p53 {active}
Leads to: Inhibition of Angiogenesis and Metastasis

Reaction 67: Transcription
Product: PAG608 (RNA)
Template: PAG608 (DNA)
Activated by: p53 {active}
Where:
  PAG608 (DNA): genes of PANTHER subfamilies PTHR46786:SF1
Leads to: Apoptosis

Reaction 68: Transcription
Product: PAI (RNA)
Template: PAI (DNA)
Activated by: p53 {active}
Where:
  PAI (DNA): genes of PANTHER subfamilies PTHR11461:SF49
Leads to: Inhibition of Angiogenesis and Metastasis

Reaction 69: Transcription
Product: BAI1 (RNA)
Template: BAI-1 (DNA)
Activated by: p53 {active}
Where:
  BAI-1 (DNA): genes of PANTHER subfamilies PTHR12011:SF39
Leads to: Inhibition of Angiogenesis and Metastasis

Reaction 70: Transcription
Product: TSP1 (RNA)
Template: TSP1 (DNA)
Activated by: p53 {active}
Where:
  TSP1 (DNA): genes of PANTHER subfamilies PTHR10199:SF78
Leads to: Inhibition of Angiogenesis and Metastasis

Reaction 71: Transcription
Product: FAS (RNA)
Template: FAS (DNA)
Activated by: p53 {active}
Where:
  FAS (DNA): genes of PANTHER subfamilies PTHR46874:SF1
Leads to: Apoptosis

Reaction 72: Transcription
Product: GD-AIF (RNA)
Template: GD-AIF (DNA)
Activated by: p53 {active}
Leads to: Inhibition of Angiogenesis and Metastasis

Reaction 73: Transcription
Product: PIDD (RNA)
Template: PIDD (DNA)
Activated by: p53 {active}
Leads to: Apoptosis

Reaction 74: Transcription
Product: p48 (RNA)
Template: p48 (DNA)
Activated by: p53 {active}
Where:
  p48 (DNA): genes of PANTHER subfamilies PTHR15169:SF0
Leads to: DNA Repair

Reaction 75: Transcription
Product: PUMA (RNA)
Template: PUMA (DNA)
Activated by: p53 {active}
Leads to: Apoptosis

Reaction 76: Unknown transition
Reaction: p53 {active} -> Reactive oxygen species
Leads to: Apoptosis

Reaction 77: Transcription
Product: Scotin (RNA)
Template: Scotin (DNA)
Activated by: p53 {active}
Leads to: Apoptosis

Reaction 78: Transcription
Product: Cyclin G (RNA)
Template: Cyclin G (DNA)
Activated by: p53 {active}
Where:
  Cyclin G (DNA): genes of PANTHER subfamilies PTHR10177:SF59
Leads to: Feedback loops

Reaction 79: Transcription
Product: Siah (RNA)
Template: Siah (DNA)
Activated by: p53 {active}
Where:
  Siah (DNA): genes of PANTHER subfamilies PTHR45877:SF7
Leads to: Apoptosis

Reaction 80: Transcription
Product: NOXA (RNA)
Template: NOXA (DNA)
Activated by: p53 {active}
Where:
  NOXA (DNA): any of Phorbol-12-myristate-13-acetate-induced protein 1, Ferroptosis suppressor protein 1
Leads to: Apoptosis

Reaction 81: Transcription
Product: Wip 1 (RNA)
Template: Wip1 (DNA)
Activated by: p53 {active}
Leads to: Feedback loops

Reaction 82: Transcription
Product: KAI (RNA)
Template: KAI (DNA)
Activated by: p53 {active}
Where:
  KAI (DNA): genes of PANTHER subfamilies PTHR19282:SF44
Leads to: Inhibition of Angiogenesis and Metastasis

Reaction 83: Transcription
Product: Maspin (RNA)
Template: Maspin (DNA)
Activated by: p53 {active}
Where:
  Maspin (DNA): genes of PANTHER subfamilies PTHR11461:SF55
Leads to: Inhibition of Angiogenesis and Metastasis

Reaction 84: Transcription
Product: Apaf (RNA)
Template: Apaf (DNA)
Activated by: p53 {active}
Where:
  Apaf (DNA): genes of PANTHER subfamilies PTHR22845:SF5
Leads to: Apoptosis

Reaction 85: Transcription
Product: KILLER/DRS (RNA)
Template: KILLER/DR5 (DNA)
Activated by: p53 {active}
Where:
  KILLER/DR5 (DNA): genes of PANTHER subfamilies PTHR46330:SF1, PTHR46330:SF10, PTHR46330:SF13, PTHR46330:SF18
Leads to: Apoptosis

Reaction 86: State transition
Reaction: HMG1 -> HMG1 {active}
Regulated by: Spindle damage rNTP depletion Nitric oxide and inflammation Hypoxia
Where:
  HMG1: family of Homo sapiens HMGB1; Bos taurus HMGB1; Canis lupus familiaris HMGB1; Gallus gallus HMGB1; Mus musculus Hmgb1; Rattus norvegicus Hmgb1-ps34, Hmgb1, Hmgb1l1
Leads to: step 89

Reaction 87: State transition
Reaction: Sumo-1 ligase -> Sumo-1 ligase {active}
Regulated by: Spindle damage rNTP depletion Nitric oxide and inflammation Hypoxia
Where:
  Sumo-1 ligase: family of Homo sapiens SUMO3, SUMO1, SUMO2; Bos taurus SUMO1; Danio rerio sumo3b, sumo3a, sumo2b; Gallus gallus SUMO3, SUMO2, SUMO1; Macaca mulatta SUMO1, F6TMI7; Monodelphis domestica SUMO2; Mus musculus Sumo2, Sumo3, Sumo1; Pan troglodytes SUMO2; Rattus norvegicus Sumo1, Sumo2, Sumo3; Xenopus tropicalis sumo2, sumo1, sumo3
Leads to: step 89

Reaction 88: State transition
Reaction: WRN -> WRN {active}
Regulated by: Spindle damage rNTP depletion Nitric oxide and inflammation Hypoxia
Where:
  WRN: family of Homo sapiens WRN; Macaca mulatta WRN; Mus musculus Wrn; Pan troglodytes WRN
Leads to: step 89

Reaction 89: Unknown transition
Reaction: p53 {active} <=> p53
Regulated by: WRN {active} | HMG1 {active} | Sumo-1 ligase {active} | PML {active}

Reaction 90: Unknown transition
Participants: Aging, Senescence

Reaction 91: Unknown transition
Participants: Tumor suppression, Cell Cycle Arrest

Reaction 92: Unknown transition
Participants: Tumor suppression, Inhibition of Angiogenesis and Metastasis

Reaction 93: Known transition omitted
Reaction: Survival Signals -> Insulin IGF pathway_BR_PKB cascade

Reaction 94: Unknown transition
Participants: Tumor suppression, Apoptosis

Genes (45): AKT1, AKT2, AKT3, ATM, ATR, CCNB1, CCNE1, CDC25C, CDK1, CDK2, CDKN1A, CDKN2A, CDKN2D, CHEK2, CREBBP, EP300, GADD45A, GADD45B, GADD45G, GTSE1, HDAC1, HMGB1, KAT2B, KAT6B, MDM2, MDM4, MTA2, PDPK1, PIK3CA, PML, PPP2CA, PPP2CB, PTEN, SFN, SIN3A, SIRT1, SUMO1, SUMO2, SUMO3, TP53, TP63, TP73, TPTE, TRAF2, WRN